Subunit: HADHB
Organism: Homo sapiens

Complexes listed under this subunit:
- HT_DM_Cluster284: SDC3, SDC1, SDC4, SDC2, HADHB [Compleat; PMID 22036573]
- 3-Hydroxyacyl CoA dehydrogenase: HADHA x2, HADHB x2 [CORUM, ComplexPortal, PDB, hu.MAP2; PMID 29915090, 8163672, 14755292; PDB:5zrv, PDB:6dv2, PDB:5zqz]